Glucuronides (cpd29297) in ModelSEED biochemistry

formula C6H8O7R, charge -1; SMILES *OC1O[C@H](C(=O)[O-])[C@@H](O)[C@H](O)[C@H]1O

Synonyms: a D-glucoronoside; a D-glucosiduronate

MetaCyc Glucuronides

Formed in:
- H+ [outside] + Glucuronides [outside] <=> H+ [inside] + Glucuronides [inside] (rxn29108)